Pyrazoles
organism not stated, Comparative Toxicogenomics Database, MeSH D011720

Pyrazoles results in decreased activity of protein:
- TRPC3 (PMID 23131343)

Interactions in context:
- Pyrazoles analog inhibits the reaction [Calcium affects the localization of NFATC2 protein] (PMID 11592964)
- Pyrazoles analog inhibits the reaction [Calcium results in decreased phosphorylation of NFATC2 protein] (PMID 11592964)
- [Pyrazoles results in decreased activity of TRPC3 protein] inhibits the reaction [1-oleoyl-2-acetylglycerol results in increased transport of Manganese] (PMID 23131343)
- [Pyrazoles results in decreased activity of TRPC3 protein] inhibits the reaction [Adenosine Triphosphate results in increased transport of Manganese] (PMID 23131343)
